Reaction: Dihydrolipoamide + 3-Methylbutanoyl-CoA <-> Coenzyme A + S-(3-Methylbutanoyl)-dihydrolipoamide (SABIO-RK)
MetaNetX Reaction: MNXR153365

Bos taurus: dihydrolipoyllysine-residue (2-methylpropanoyl)transferase (EC 2.3.1.168).
  - 3-Methylbutanoyl-CoA + Dihydrolipoamide => Coenzyme A + S-(3-Methylbutanoyl)-dihydrolipoamide; rate law Random Bi Bi; pH 7.4, 37 °C; concentration(3-Methylbutanoyl-CoA) 5e-05 to 0.0002 M, concentration(Dihydrolipoamide) 0.0008 to 0.0032 M, Km(3-Methylbutanoyl-CoA) 5e-05 M, Km(Dihydrolipoamide) 0.002 M, concentration(unknown compound) 0.00189 mg/ml